Reaction: CYP51B + (R)-N-(1-(2,4-Dichlorophenyl)-2-(1H-imidazol-1-yl)ethyl)-4-(5-phenyl-1,3,4-oxadiazol-2-yl)benzamide <-> Enzyme-inhibitor complex (SABIO-RK)

Aspergillus fumigatus: sterol 14alpha-demethylase (EC 1.14.14.154), cyp51B (E9QY26). Source: Structure- Functional Characterization of Cytochrome P450 Sterol 14α-Demethylase (CYP51B) from Aspergillus fumigatus and Molecular Basis for the Development of Antifungal Drugs (PMID 26269599).
  (R)-N-(1-(2,4-Dichlorophenyl)-2-(1H-imidazol-1-yl)ethyl)-4-(5-phenyl-1,3,4-oxadiazol-2-yl)benzamide + CYP51B => Enzyme-inhibitor complex